A biochemical reaction

Equation:
Vetispiradiene + 2 [Reduced NADPH---hemoprotein reductase] + 2 Oxygen <=> Solavetivone + 2 [Oxidized NADPH---hemoprotein reductase] + 3 H2O

Compounds:
* H2O (C00001, H2O)
* Oxygen (C00007, O2)
* [Reduced NADPH---hemoprotein reductase] (C03024)
* [Oxidized NADPH---hemoprotein reductase] (C03161)
* Solavetivone (C09737, C15H22O)
* Vetispiradiene (C12142, C15H24)

Substrate-product pairs:
* Solavetivone / Vetispiradiene (RC03044)

Name of this reaction: (-)-vetispiradiene,[reduced NADPH---hemoprotein reductase]:oxygen 2alpha-oxidoreductase
KEGG reaction R10073

Enzymes:
* premnaspirodiene oxygenase (EC 1.14.14.151)
* Transferred to 1.14.14.151 (EC 1.14.13.121)

Orthologs:
* premnaspirodiene oxygenase (CYP71D55, K15472)

Comment:
* two-step reaction (see R09576+R09577)

Cross-references:
* RHEA: 32458
